Reaction: NADH + O2 = NAD(+) + 2 H2O
Not balanced or not checked.
Compounds:
- NADH (MNXM10; chebi:57945), C21H27N7O14P2, charge -2, SMILES NC(=O)C1=CN([C@@H]2O[C@H](COP(=O)([O-])OP(=O)([O-])OC[C@H]3O[C@@H](N4C=NC5=C4N=CN=C5N)[C@H](O)[C@@H]3O)[C@@H](O)[C@H]2O)C=CC1
- O2 (MNXM735438; chebi:15379), O2, charge 0, SMILES O=O
- NAD(+) (MNXM8; chebi:57540), C21H26N7O14P2, charge -1, SMILES NC(=O)C1=CC=C[N+]([C@@H]2O[C@H](COP(=O)([O-])OP(=O)([O-])OC[C@H]3O[C@@H](N4C=NC5=C4N=CN=C5N)[C@H](O)[C@@H]3O)[C@@H](O)[C@H]2O)=C1
- H2O (WATER; mnx:WATER), H2O, charge 0, SMILES [H]O[H]

The same reaction in each source database:
- ModelSEED: NADH + O2 + 3 H+ = 2 H2O + NAD

Names: (16:1) Desaturase; JM_Cre_183
EC numbers: 1.14.99.-
Source identifiers: ModelSEED rxn33901
MetaNetX MNXR180413
